MNXR171161: reaction in the MetaNetX namespace

Reaction: H(+) + rifamycin SV ortho-naphthoquinone carboxamide = rifamycin SV hemiaminal
Mass and charge balanced.
Compounds:
- H(+) (MNXM1; mnx:PROTON), H, charge 1, SMILES [H+]
- rifamycin SV ortho-naphthoquinone carboxamide (MNXM746820; chebi:142727), C37H45NO13, charge -2, SMILES CO[C@@H](/C=C/O[C@@]1(C)OC2=C(C1=O)C1=C(C(=O)C(=O)C=C1[O-])C([O-])=C2C)[C@@H](C)[C@@H](OC(C)=O)[C@H](C)[C@H](O)[C@H](C)[C@@H](O)[C@@H](C)/C=C/C=C(/C)C(N)=O
- rifamycin SV hemiaminal (MNXM746819; chebi:142726), C37H46NO13, charge -1, SMILES CO[C@H]1/C=C/O[C@@]2(C)OC3=C(C2=O)C2=C(C(=O)C(O)(C=C2O)NC(=O)/C(C)=C\C=C\[C@H](C)[C@H](O)[C@@H](C)[C@@H](O)[C@@H](C)[C@H](OC(C)=O)[C@@H]1C)C([O-])=C3C

The same reaction in each source database:
- Rhea 58648: rifamycin SV hemiaminal = rifamycin SV ortho-naphthoquinone carboxamide + H(+)
